Pathway figure: CYP17 inhibitors for prostate cancer therapy
Paper: CYP17 inhibitors for prostate cancer therapy. Tadas S. Vasaitis, et al. J Steroid Biochem Mol Biol. ;125(1-2):23-31. PMC3047603, F3
Automatic matches of the figure's words to Homo sapiens gene names (unchecked): OMA1, CYP11A1, SRD5A1, HSD3B2, HSD17B3, RDH5

Caption: . Pathway of Steroid Biosynthesis.
